Fabp1 mouse PMID:27167970
Organism: Mus musculus
Type: Gene Ontology causal activity model

Steps, upstream to downstream:
1. activity of Fabp1 [mutant phenotype: PMID 27167970]
   is causally upstream of or within step 2 (endocannabinoid signaling pathway) [mutant phenotype: PMID 27167970]

2. endocannabinoid signaling pathway
   occurs in: brain [PMID 27167970]

3. activity of Fabp1 [mutant phenotype: PMID 27167970]
   is causally upstream of or within step 4 (arachidonate metabolic process) [mutant phenotype: PMID 27167970]

4. arachidonate metabolic process
   occurs in: brain [PMID 27167970]

5. activity of Fabp1 [mutant phenotype: PMID 27167970]
   is causally upstream of or within step 6 (glycerol metabolic process) [mutant phenotype: PMID 27167970]

6. glycerol metabolic process
   occurs in: brain [PMID 27167970]

7. activity of Fabp1 [mutant phenotype: PMID 27167970]
   is causally upstream of or within step 8 (arachidonate metabolic process) [mutant phenotype: PMID 27167970]

8. arachidonate metabolic process
   occurs in: serum [PMID 27167970]

9. activity of Fabp1 [mutant phenotype: PMID 27167970]
   is causally upstream of or within step 10 (gene expression) [mutant phenotype: PMID 27167970]

10. gene expression
   enzymes in EC synthesis (NAPEPLD, DAGLα) or cytosolic EC chaperone proteins (FABPs 3, 5, 7, SCP-2, HSP70), or cannabinoid receptors (CB1, TRVP1)

Gene products: Fabp1